Left side:
- (E)-cinnamate [trans-cinnamate]: CHEBI:15669; formula C9H7O2, charge -1; SMILES O=C([O-])/C=C/c1ccccc1
- S-adenosyl-L-methionine [S-adenosyl-L-methionine zwitterion]: CHEBI:59789; formula C15H23N6O5S, charge 1; SMILES C[S+](CC[C@H]([NH3+])C(=O)[O-])C[C@H]1O[C@@H](n2cnc3c(N)ncnc32)[C@H](O)[C@@H]1O
Right side:
- (E)-cinnamic acid methyl ester [methyl trans-cinnamate]: CHEBI:194138; formula C10H10O2, charge 0; SMILES COC(=O)/C=C/c1ccccc1
- S-adenosyl-L-homocysteine [S-adenosyl-L-homocysteine zwitterion]: CHEBI:57856; formula C14H20N6O5S, charge 0; SMILES Nc1ncnc2c1ncn2[C@@H]1O[C@H](CSCC[C@H]([NH3+])C(=O)[O-])[C@@H](O)[C@H]1O
Reaction SMILES (left to right): O=C([O-])/C=C/C1=CC=CC=C1.C[S+](CC[C@H]([NH3+])C(=O)[O-])C[C@H]1O[C@@H](N2C=NC3=C2N=CN=C3N)[C@H](O)[C@@H]1O>>COC(=O)/C=C/C1=CC=CC=C1.NC1=NC=NC2=C1N=CN2[C@@H]1O[C@H](CSCC[C@H]([NH3+])C(=O)[O-])[C@@H](O)[C@H]1O
Status: approved, chemically balanced.

Literature: PMID:17951447

These participants make up RHEA:74871: (E)-cinnamate + S-adenosyl-L-methionine = (E)-cinnamic acid methyl ester + S-adenosyl-L-homocysteine
Cross-references: MetaCyc RXN-6721
